Organism: Mus musculus
Source: CellChatDB v2

Ligand -> receptor pairs (+ joins subunits):
Sema5a -> Plxna1 (cell-cell contact; PMID 27533782)
Sema5b -> Plxna1 (cell-cell contact; PMID 27533782)
Sema5a -> Plxna3 (cell-cell contact; PMID 27533782)
Sema5b -> Plxna3 (cell-cell contact; PMID 27533782)
Sema5a -> Plxnb3 (cell-cell contact; PMID 27533782)

Ligand-side genes: Sema5a (Semaphorin-5A); Sema5b (Semaphorin-5B)
Receptor genes: Plxna1 (Plexin-A1); Plxna3 (Plexin-A3); Plxnb3 (Plexin-B3)

Signalling family: SEMA5 signalling